Curated chemical-gene interactions, Comparative Toxicogenomics Database (part 23 of 41)
Organism: Mus musculus

- Tetrachlorodibenzodioxin inhibits the reaction [the compound results in increased expression of PPARA mRNA] (PMID 27713108)
- torularhodin inhibits the reaction [the compound results in increased expression of PPARA protein] (PMID 36234935)
- naringenin inhibits the reaction [[Streptozocin co-treated with the compound co-treated with Carboxymethylcellulose Sodium] results in decreased expression of PPARB protein] (PMID 31063766)
- [Streptozocin co-treated with the compound co-treated with Carboxymethylcellulose Sodium] results in decreased expression of PPARB protein (PMID 31063766)
- [the compound co-treated with Resveratrol] results in increased expression of PPARD mRNA (PMID 29197120)
- 2,2',4,4'-tetrabromodiphenyl ether promotes the reaction [the compound results in increased expression of PPARG mRNA] (PMID 29523931)
- acanthoic acid inhibits the reaction [the compound results in increased expression of PPARG protein] (PMID 31421115)
- Acrylamide promotes the reaction [the compound results in increased expression of PPARG mRNA] (PMID 30409764)
- Acrylamide promotes the reaction [the compound results in increased expression of PPARG protein] (PMID 30409764)
- [alisol B co-treated with the compound co-treated with Carbon Tetrachloride] results in decreased expression of PPARG mRNA (PMID 35745142)
- alisol B inhibits the reaction [[the compound co-treated with Carbon Tetrachloride] results in increased expression of PPARG mRNA] (PMID 35745142)
- Atorvastatin inhibits the reaction [the compound results in increased expression of PPARG mRNA] (PMID 36006763)
- [bisphenol A co-treated with Diethylhexyl Phthalate co-treated with Tetrachlorodibenzodioxin co-treated with 2,4,5,2',4',5'-hexachlorobiphenyl] promotes the reaction [[Dietary Sucrose co-treated with the compound] results in decreased expression of PPARG mRNA] (PMID 30722647)
- bisphenol A promotes the reaction [the compound results in increased expression of PPARG mRNA] (PMID 33265944)
- [Cholesterol, Dietary co-treated with the compound] results in increased expression of PPARG protein (PMID 30208301)
- Coptidis rhizoma extract inhibits the reaction [the compound results in increased expression of PPARG mRNA] (PMID 38103844)
- Curcumin inhibits the reaction [the compound results in increased expression of PPARG mRNA] (PMID 19297423)
- [the compound co-treated with Aurothioglucose] results in decreased expression of PPARG protein (PMID 21382165)
- [the compound co-treated with bisphenol S] affects the expression of PPARG mRNA (PMID 27241191)
- [the compound co-treated with Carbon Tetrachloride] results in increased expression of PPARG mRNA (PMID 35745142)
- [the compound co-treated with Cholesterol, Dietary co-treated with Dietary Sucrose co-treated with Fructose co-treated with Ethanol] results in increased expression of PPARG mRNA (PMID 37271273)
- [the compound co-treated with Cholesterol, Dietary co-treated with Dietary Sucrose co-treated with Fructose co-treated with Ethanol] results in increased expression of PPARG protein (PMID 37271273)
- [the compound co-treated with Cholesterol, Dietary co-treated with Dietary Sucrose co-treated with Fructose] results in increased expression of PPARG mRNA (PMID 37271273)
- [the compound co-treated with Cholesterol, Dietary] results in decreased expression of PPARG mRNA (PMID 20835264)
- [the compound co-treated with Cholesterol, Dietary] results in decreased expression of PPARG protein (PMID 20835264)
- [the compound co-treated with Cholesterol] results in increased expression of PPARG mRNA (PMID 18302760)
- [the compound co-treated with Choline deficiency co-treated with Methionine deficiency] results in decreased expression of PPARG mRNA (PMID 18991162)
- [the compound co-treated with Choline deficiency co-treated with Methionine deficiency] results in decreased expression of PPARG protein (PMID 18991162)
- [the compound co-treated with Dietary Sucrose] results in increased expression of PPARG mRNA (PMID 21462320, 28433925)
- [the compound co-treated with ganoderic acid A] affects the expression of PPARG mRNA (PMID 29852127)
- [the compound co-treated with Lovastatin] affects the expression of PPARG mRNA (PMID 29852127)
- [the compound co-treated with perfluorohexanesulfonic acid] affects the expression of PPARG mRNA (PMID 39111555)
- [the compound co-treated with perfluorooctane sulfonic acid] results in increased expression of PPARG mRNA (PMID 32979393)
- [the compound co-treated with Streptozocin] results in decreased expression of PPARG mRNA (PMID 33359794)
- [the compound co-treated with Streptozocin] results in increased expression of PPARG mRNA (PMID 27769711)
- the compound inhibits the reaction [endosulfan sulfate results in increased expression of PPARG mRNA] (PMID 33070067)
- the compound promotes the reaction [2,2',4,4'-tetrabromodiphenyl ether results in increased expression of PPARG mRNA] (PMID 29523931)
- the compound promotes the reaction [bisphenol A results in increased expression of PPARG mRNA] (PMID 32623698)
- the compound promotes the reaction [bisphenol A results in increased expression of PPARG protein] (PMID 32623698)
- the compound promotes the reaction [Tetrachlorodibenzodioxin results in increased expression of PPARG mRNA] (PMID 27713108)
- [Dietary Sucrose co-treated with the compound] results in decreased expression of PPARG mRNA (PMID 30722647)
- [Dietary Sucrose co-treated with the compound] results in increased expression of PPARG mRNA (PMID 39084266)
- Diethylhexyl Phthalate promotes the reaction [the compound results in decreased expression of PPARG mRNA] (PMID 34303773)
- Diosgenin inhibits the reaction [the compound results in increased expression of PPARG mRNA] (PMID 26408789)
- endosulfan sulfate inhibits the reaction [the compound results in increased expression of PPARG mRNA] (PMID 33070067)
- esculetin inhibits the reaction [[the compound co-treated with Streptozocin] results in increased expression of PPARG mRNA] (PMID 27769711)
- evodiamine inhibits the reaction [the compound results in decreased expression of PPARG protein] (PMID 34902249)
- ginsenoside Rh4 inhibits the reaction [[the compound co-treated with Streptozocin] results in decreased expression of PPARG mRNA] (PMID 33359794)
- [hexabromocyclododecane co-treated with the compound] results in increased expression of PPARG mRNA (PMID 24398136)
- lactucin affects the reaction [the compound affects the expression of PPARG mRNA] (PMID 32023857)
- lactucin affects the reaction [the compound affects the expression of PPARG protein] (PMID 32023857)
- Losartan inhibits the reaction [[the compound co-treated with Cholesterol] results in increased expression of PPARG mRNA] (PMID 18302760)
- naringenin inhibits the reaction [[Streptozocin co-treated with the compound co-treated with Carboxymethylcellulose Sodium] results in decreased expression of PPARG protein] (PMID 31063766)
- naringin inhibits the reaction [the compound results in increased expression of PPARG mRNA] (PMID 22198281)
- [Plant Extracts co-treated with Cholesterol, Dietary co-treated with the compound] affects the expression of PPARG mRNA (PMID 32923658)
- Plant Extracts inhibits the reaction [the compound results in increased expression of PPARG mRNA] (PMID 22967722, 30713255)
- Plant Oils inhibits the reaction [the compound results in decreased expression of PPARG mRNA] (PMID 30597221)
- Quercetin inhibits the reaction [[the compound co-treated with Dietary Sucrose] results in increased expression of PPARG mRNA] (PMID 21462320)
- Quercetin inhibits the reaction [the compound results in increased expression of PPARG mRNA] (PMID 22447684, 24025686)
- Quinic Acid inhibits the reaction [the compound results in increased expression of PPARG mRNA] (PMID 36006763)
- [Resveratrol co-treated with the compound] results in decreased expression of PPARG mRNA (PMID 24985011)
- Resveratrol inhibits the reaction [the compound results in decreased expression of PPARG protein] (PMID 29197120)
- [Rifampin affects the susceptibility to the compound] which results in decreased expression of PPARG mRNA (PMID 33412187)
- [Rifampin affects the susceptibility to the compound] which results in decreased expression of PPARG mRNA alternative form (PMID 33412187)
- Rosiglitazone inhibits the reaction [[the compound co-treated with Cholesterol] results in increased expression of PPARG mRNA] (PMID 18302760)
- Rosiglitazone inhibits the reaction [[the compound co-treated with Choline deficiency co-treated with Methionine deficiency] results in decreased expression of PPARG mRNA] (PMID 18991162)
- Rosiglitazone inhibits the reaction [[the compound co-treated with Choline deficiency co-treated with Methionine deficiency] results in decreased expression of PPARG protein] (PMID 18991162)
- Simvastatin inhibits the reaction [[the compound co-treated with Cholesterol, Dietary] results in decreased expression of PPARG mRNA] (PMID 20835264)
- Simvastatin inhibits the reaction [[the compound co-treated with Cholesterol, Dietary] results in decreased expression of PPARG protein] (PMID 20835264)
- sodium arsenite inhibits the reaction [the compound results in increased expression of PPARG protein] (PMID 28283972)
- [Streptozocin co-treated with the compound co-treated with Carboxymethylcellulose Sodium] results in decreased expression of PPARG protein (PMID 31063766)
- [Streptozocin co-treated with the compound co-treated with Diethylhexyl Phthalate] results in decreased expression of PPARG protein (PMID 33484791)
- [Streptozocin co-treated with the compound] results in decreased expression of PPARG mRNA (PMID 39265716)
- [Streptozocin co-treated with the compound] results in decreased expression of PPARG protein (PMID 33484791)
- TERT protein inhibits the reaction [[Streptozocin co-treated with the compound] results in decreased expression of PPARG mRNA] (PMID 39265716)
- Tetrachlorodibenzodioxin promotes the reaction [the compound results in increased expression of PPARG mRNA] (PMID 27713108)
- trigonelline inhibits the reaction [[Cholesterol, Dietary co-treated with the compound] results in increased expression of PPARG protein] (PMID 30208301)
- 4-(4-fluorophenyl)sulfonyl-5-methylthio-2-phenyloxazole analog inhibits the reaction [the compound results in decreased expression of PPARGC1A mRNA] (PMID 29650965)
- [the compound co-treated with Streptozocin] results in decreased expression of PPARGC1A mRNA (PMID 30129056, 33812996)
- [the compound co-treated with Streptozocin] results in decreased expression of PPARGC1A protein (PMID 30129056)
- Ethanol promotes the reaction [the compound results in decreased expression of PPARGC1A protein] (PMID 25549548)
- Harmine affects the reaction [the compound affects the expression of PPARGC1A mRNA] (PMID 27805061)
- Metformin inhibits the reaction [[Streptozocin co-treated with the compound] results in decreased expression of PPARGC1A protein] (PMID 37337224)
- [neohesperidin co-treated with the compound] results in increased expression of PPARGC1A protein (PMID 32759940)
- neohesperidin inhibits the reaction [the compound results in decreased expression of PPARGC1A mRNA] (PMID 32759940)
- nuciferine inhibits the reaction [[the compound co-treated with Streptozocin] results in decreased expression of PPARGC1A mRNA] (PMID 30129056)
- nuciferine inhibits the reaction [[the compound co-treated with Streptozocin] results in decreased expression of PPARGC1A protein] (PMID 30129056)
- Plant Oils inhibits the reaction [the compound results in decreased expression of PPARGC1A mRNA] (PMID 30597221)
- Quercetin inhibits the reaction [the compound results in decreased expression of PPARGC1A mRNA] (PMID 24586721)
- Rosiglitazone inhibits the reaction [the compound results in decreased expression of PPARGC1A mRNA] (PMID 17456854)
- Sodium Selenite promotes the reaction [[Streptozocin co-treated with the compound] results in increased expression of PPARGC1A mRNA] (PMID 26522834)
- [Streptozocin co-treated with the compound] results in decreased expression of PPARGC1A mRNA (PMID 37337224, 39265716)
- [Streptozocin co-treated with the compound] results in decreased expression of PPARGC1A protein (PMID 37337224, 39265716)
- [Streptozocin co-treated with the compound] results in increased expression of PPARGC1A mRNA (PMID 26522834)
- TERT protein affects the reaction [[Streptozocin co-treated with the compound] results in decreased expression of PPARGC1A protein] (PMID 39265716)
- TERT protein inhibits the reaction [[Streptozocin co-treated with the compound] results in decreased expression of PPARGC1A mRNA] (PMID 39265716)
- tianhuang inhibits the reaction [[Streptozocin co-treated with the compound] results in decreased expression of PPARGC1A mRNA] (PMID 37337224)
- tianhuang inhibits the reaction [[Streptozocin co-treated with the compound] results in decreased expression of PPARGC1A protein] (PMID 37337224)
- [1-Deoxynojirimycin co-treated with the compound] results in increased expression of PPARGC1B mRNA (PMID 25445511)
- PPARGC1B protein inhibits the reaction [the compound results in increased expression of SREBF1 mRNA] (PMID 17932310)
- PPARGC1B protein results in increased susceptibility to the compound (PMID 17932310)
- Rosiglitazone inhibits the reaction [the compound results in decreased expression of PPARGC1B mRNA] (PMID 17456854)
- Diethylhexyl Phthalate inhibits the reaction [[Streptozocin co-treated with the compound] results in increased expression of PPFIA3 mRNA] (PMID 33484791)
- [Streptozocin co-treated with the compound] results in increased expression of PPFIA3 mRNA (PMID 33484791)
- Rimonabant inhibits the reaction [the compound results in increased expression of PPFIBP1 mRNA] (PMID 19030233)
- [the compound co-treated with Dietary Sucrose] results in increased expression of PPIA protein (PMID 39910959)
- torularhodin inhibits the reaction [the compound results in increased expression of PPM1K protein] (PMID 36234935)
- Rimonabant inhibits the reaction [the compound results in increased expression of PPP1CB mRNA] (PMID 19030233)
- [the compound co-treated with Dietary Sucrose] results in increased expression of PPP2CA protein (PMID 39910959)
- 3,4,3',4'-tetrachlorobiphenyl inhibits the reaction [the compound results in increased expression of PPP2R5E mRNA] (PMID 19467301)
- Rimonabant inhibits the reaction [the compound results in increased expression of PPP3CA mRNA] (PMID 19030233)
- [Streptozocin co-treated with the compound co-treated with Diethylhexyl Phthalate] results in increased expression of PPY mRNA (PMID 33484791)
- [2,4-Dinitrophenol co-treated with the compound] affects the expression of PRDM16 mRNA (PMID 24872412)
- [the compound co-treated with Resveratrol] results in increased expression of PRDM16 mRNA (PMID 29197120)
- Harmine affects the reaction [the compound affects the expression of PRDM16 mRNA] (PMID 27805061)
- [INT 131 co-treated with the compound co-treated with Dietary Sugars] results in increased expression of PRDM16 protein (PMID 28611668)
- Plant Oils inhibits the reaction [the compound results in decreased expression of PRDM16 mRNA] (PMID 30597221)
- [Rosiglitazone co-treated with the compound co-treated with Dietary Sugars] results in increased expression of PRDM16 protein (PMID 28611668)
- carnosol inhibits the reaction [the compound results in decreased expression of PRDX3 mRNA] (PMID 34678374)
- carnosol inhibits the reaction [the compound results in decreased expression of PRDX3 protein] (PMID 34678374)
- [the compound co-treated with Streptozocin] results in decreased expression of PRDX4 mRNA (PMID 33359794)
- ginsenoside Rh4 inhibits the reaction [[the compound co-treated with Streptozocin] results in decreased expression of PRDX4 mRNA] (PMID 33359794)
- [the compound co-treated with Dietary Sucrose] results in increased expression of PRDX6 mRNA (PMID 28433925)
- [PRF1 protein co-treated with RAG2 protein] affects the susceptibility to [bromodichloromethane co-treated with the compound] (PMID 24211274)
- 3-N-1(spermine)-7, 24-dihydroxy-5-cholestane 24-sulfate affects the reaction [the compound affects the phosphorylation of PRKAA1 protein] (PMID 28899902)
- ginsenoside Re inhibits the reaction [the compound results in decreased phosphorylation of PRKAA1 protein] (PMID 21971952)
- Metformin inhibits the reaction [[Streptozocin co-treated with the compound] results in decreased expression of and results in decreased phosphorylation of PRKAA1 protein] (PMID 37337224)
- Metformin inhibits the reaction [[Streptozocin co-treated with the compound] results in decreased expression of PRKAA1 mRNA] (PMID 37337224)
- nuciferine inhibits the reaction [the compound results in decreased phosphorylation of PRKAA1 protein] (PMID 38006352)
- Quercetin inhibits the reaction [the compound results in decreased phosphorylation of PRKAA1 protein] (PMID 24465016)
- [Streptozocin co-treated with the compound] results in decreased expression of and results in decreased phosphorylation of PRKAA1 protein (PMID 37337224)
- [Streptozocin co-treated with the compound] results in decreased expression of PRKAA1 mRNA (PMID 37337224)
- tianhuang inhibits the reaction [[Streptozocin co-treated with the compound] results in decreased expression of and results in decreased phosphorylation of PRKAA1 protein] (PMID 37337224)
- tianhuang inhibits the reaction [[Streptozocin co-treated with the compound] results in decreased expression of PRKAA1 mRNA] (PMID 37337224)
- Metformin inhibits the reaction [[Streptozocin co-treated with the compound] results in decreased expression of PRKAA2 mRNA] (PMID 37337224)
- nuciferine inhibits the reaction [the compound results in decreased phosphorylation of PRKAA2 protein] (PMID 38006352)
- [Streptozocin co-treated with the compound] results in decreased expression of PRKAA2 mRNA (PMID 37337224)
- tianhuang inhibits the reaction [[Streptozocin co-treated with the compound] results in decreased expression of PRKAA2 mRNA] (PMID 37337224)
- Diethylhexyl Phthalate promotes the reaction [[Streptozocin co-treated with the compound co-treated with Dietary Sugars] results in decreased phosphorylation of PRKACA protein] (PMID 32303808)
- [Streptozocin co-treated with the compound co-treated with Dietary Sugars] results in decreased phosphorylation of PRKACA protein (PMID 32303808)
- [decabromobiphenyl ether co-treated with the compound] results in decreased expression of PRKCI mRNA (PMID 30468867)
- Rimonabant inhibits the reaction [the compound results in increased expression of PRKD3 mRNA] (PMID 19030233)
- Metformin inhibits the reaction [the compound results in decreased expression of PRKN protein] (PMID 36592823)
- qidan inhibits the reaction [the compound results in decreased expression of PRKN protein] (PMID 36592823)
- 3,4,3',4'-tetrachlorobiphenyl inhibits the reaction [the compound results in increased expression of PRLR mRNA] (PMID 19467301)
- 3,4,3',4'-tetrachlorobiphenyl inhibits the reaction [the compound results in increased expression of PRODH2 mRNA] (PMID 19467301)
- [Streptozocin co-treated with the compound] results in decreased expression of PROK1 mRNA (PMID 29127188)
- Diethylhexyl Phthalate inhibits the reaction [[Streptozocin co-treated with the compound] results in increased expression of PROK2 mRNA] (PMID 33484791)
- [Streptozocin co-treated with the compound] results in increased expression of PROK2 mRNA (PMID 33484791)
- [the compound co-treated with Dietary Sucrose] results in increased expression of PROX1 mRNA (PMID 28433925)
- Rimonabant inhibits the reaction [the compound results in increased expression of PRPF40A mRNA] (PMID 19030233)
- 3,4,3',4'-tetrachlorobiphenyl inhibits the reaction [the compound results in increased expression of PRPF8 mRNA] (PMID 19467301)
- Rimonabant inhibits the reaction [the compound results in increased expression of PRPS1 mRNA] (PMID 19030233)
- [the compound co-treated with Dietary Sucrose] results in decreased expression of PRRC2C protein (PMID 39910959)
- Diethylhexyl Phthalate inhibits the reaction [[Streptozocin co-treated with the compound] results in increased expression of PRSS1 mRNA] (PMID 33484791)
- [Streptozocin co-treated with the compound] results in increased expression of PRSS1 mRNA (PMID 33484791)
- Diethylhexyl Phthalate inhibits the reaction [[Streptozocin co-treated with the compound] results in increased expression of PRTN3 mRNA] (PMID 33484791)
- [Streptozocin co-treated with the compound] results in increased expression of PRTN3 mRNA (PMID 33484791)
- [Streptozocin co-treated with the compound co-treated with Diethylhexyl Phthalate] results in increased expression of PSD2 mRNA (PMID 33484791)
- 3,4,3',4'-tetrachlorobiphenyl inhibits the reaction [the compound results in increased expression of PSENEN mRNA] (PMID 19467301)
- [the compound co-treated with Dietary Sucrose] results in decreased expression of PSMC6 protein (PMID 39910959)
- 3,4,3',4'-tetrachlorobiphenyl inhibits the reaction [the compound results in increased expression of PSME4 mRNA] (PMID 19467301)
- [Streptozocin co-treated with the compound] results in increased expression of PSRC1 mRNA (PMID 29127188)
- [the compound co-treated with Dietary Sucrose] results in increased expression of PTBP1 protein (PMID 39910959)
- Rimonabant inhibits the reaction [the compound results in increased expression of PTBP3 mRNA] (PMID 19030233)
- 3,4,3',4'-tetrachlorobiphenyl inhibits the reaction [the compound results in increased expression of PTDSS1 mRNA] (PMID 19467301)
- 3,4,3',4'-tetrachlorobiphenyl inhibits the reaction [the compound results in increased expression of PTDSS2 mRNA] (PMID 19467301)
- [the compound co-treated with Dietary Sucrose] results in decreased expression of PTGDS mRNA (PMID 28433925)
- Rimonabant inhibits the reaction [the compound results in decreased expression of PTGES2 mRNA] (PMID 19030233)
- Anthocyanins inhibits the reaction [the compound results in increased expression of PTGS2 protein] (PMID 24795233)
- gastrodin inhibits the reaction [the compound results in increased expression of PTGS2 mRNA] (PMID 26634892)
- [Methionine deficiency co-treated with Choline deficiency co-treated with the compound co-treated with cyanoginosin LR] results in increased expression of PTGS2 protein (PMID 34416350)
- Plant Oils inhibits the reaction [the compound results in increased expression of PTGS2 mRNA] (PMID 30597221)
- PTN protein affects the reaction [the compound results in increased expression of PTGS2 mRNA] (PMID 36566969)
- Resveratrol inhibits the reaction [the compound results in increased expression of PTGS2 mRNA] (PMID 24812660)
- Resveratrol inhibits the reaction [the compound results in increased expression of PTGS2 protein] (PMID 29197120)
- torularhodin inhibits the reaction [the compound results in decreased expression of PTK2B protein] (PMID 36234935)
- PTN protein affects the reaction [the compound results in increased expression of TNF mRNA] (PMID 36566969)
- 3,4,3',4'-tetrachlorobiphenyl inhibits the reaction [the compound results in increased expression of PTP4A1 mRNA] (PMID 19467301)
- Rimonabant inhibits the reaction [the compound results in increased expression of PTP4A1 mRNA] (PMID 19030233)
- bardoxolone methyl inhibits the reaction [the compound results in increased expression of PTPN1 protein] (PMID 27417254)
- PTPN1 gene mutant form results in increased susceptibility to the compound (PMID 22509299)
- [PTPN1 gene mutant form results in increased susceptibility to the compound] which results in increased expression of XBP1 protein (PMID 22509299)
- [PTPN1 gene mutant form results in increased susceptibility to the compound] which results in increased splicing of XBP1 mRNA (PMID 22509299)
- Anthocyanins inhibits the reaction [the compound results in increased expression of PYCARD protein] (PMID 24795233)
- bisphenol A promotes the reaction [the compound results in increased expression of PYCARD mRNA] (PMID 33265944)
- [the compound co-treated with Particulate Matter] results in increased expression of PYCARD protein (PMID 29571893)
- PYCARD gene mutant form results in decreased susceptibility to the compound (PMID 24508291)
- Rimonabant inhibits the reaction [the compound results in increased expression of PYY mRNA] (PMID 19030233)
- [Streptozocin co-treated with the compound co-treated with Diethylhexyl Phthalate] results in increased expression of PYY mRNA (PMID 33484791)
- [the compound co-treated with Dietary Sucrose] results in decreased expression of PZP protein (PMID 39910959)
- 3,4,3',4'-tetrachlorobiphenyl inhibits the reaction [the compound results in increased expression of QARS1 mRNA] (PMID 19467301)
- 3,4,3',4'-tetrachlorobiphenyl inhibits the reaction [the compound results in increased expression of QKI mRNA] (PMID 19467301)
- 3,4,3',4'-tetrachlorobiphenyl inhibits the reaction [the compound results in increased expression of QPCT mRNA] (PMID 19467301)
- 3,4,3',4'-tetrachlorobiphenyl inhibits the reaction [the compound results in increased expression of RAB43 mRNA] (PMID 19467301)
- [the compound co-treated with Dietary Sucrose] results in decreased expression of RABEP2 protein (PMID 39910959)
- 3,4,3',4'-tetrachlorobiphenyl inhibits the reaction [the compound results in increased expression of RABGAP1L mRNA] (PMID 19467301)
- [the compound co-treated with Dietary Sucrose] results in increased expression of RACK1 protein (PMID 39910959)
- RALBP1 affects the reaction [the compound results in increased expression of TGFB1 protein] (PMID 23821548)
- RALBP1 gene mutant form results in decreased susceptibility to the compound (PMID 23821548)
- RALBP1 protein affects the reaction [the compound results in increased expression of TGFB1 mRNA] (PMID 23821548)
- RALBP1 protein affects the reaction [the compound results in increased expression of TNF mRNA] (PMID 23821548)
- Rimonabant inhibits the reaction [the compound results in increased expression of RAMP2 mRNA] (PMID 19030233)
- RAPGEF3 protein affects the susceptibility to the compound (PMID 27381457)
- [RAPGEF3 protein affects the susceptibility to the compound] which affects the chemical synthesis of Carbon Dioxide (PMID 27381457)
- [RAPGEF3 protein affects the susceptibility to the compound] which affects the metabolism of Oxygen (PMID 27381457)
- alisol B inhibits the reaction [[the compound co-treated with Carbon Tetrachloride] results in decreased expression of RARA mRNA] (PMID 35745142)
- [the compound co-treated with Carbon Tetrachloride] results in decreased expression of RARA mRNA (PMID 35745142)
- [the compound co-treated with Dietary Sucrose] results in increased expression of RBM42 protein (PMID 39910959)
- Rimonabant inhibits the reaction [the compound results in increased expression of RBMS1 mRNA] (PMID 19030233)
- Rimonabant inhibits the reaction [the compound results in increased expression of RBPJ mRNA] (PMID 19030233)
- [Streptozocin co-treated with the compound co-treated with Diethylhexyl Phthalate] results in increased expression of RBPJL mRNA (PMID 33484791)
- [the compound co-treated with Choline deficiency] results in increased expression of RCAN1 mRNA (PMID 29246445)
- [the compound co-treated with Dietary Sucrose] results in decreased expression of RCN1 protein (PMID 39910959)
- 3,4,3',4'-tetrachlorobiphenyl inhibits the reaction [the compound results in increased expression of RDH13 mRNA] (PMID 19467301)
- 3,4,3',4'-tetrachlorobiphenyl inhibits the reaction [the compound results in increased expression of RDH9 mRNA] (PMID 19467301)
- 2-(2,5-difluorophenyl)-5-(2-(methylsulfonyl)-2,6-dihydropyrrolo(3,4-c)pyrazol-5(4H)-yl)tetrahydro-2H-pyran-3-amine inhibits the reaction [the compound results in increased expression of RELA protein] (PMID 34533252)
- alisol B inhibits the reaction [[the compound co-treated with Carbon Tetrachloride] results in increased phosphorylation of RELA protein] (PMID 35745142)
- bergenin inhibits the reaction [[Streptozocin co-treated with the compound] results in increased expression of RELA mRNA] (PMID 37482253)
- bergenin inhibits the reaction [[Streptozocin co-treated with the compound] results in increased expression of RELA protein] (PMID 37482253)
- [the compound co-treated with Carbon Tetrachloride] results in increased phosphorylation of RELA protein (PMID 35745142)
- fenugreek seed meal inhibits the reaction [the compound results in increased phosphorylation of RELA protein] (PMID 32768577)
- lac dye inhibits the reaction [the compound results in increased phosphorylation of RELA protein] (PMID 36828244)
- nuciferine inhibits the reaction [the compound results in increased phosphorylation of RELA protein] (PMID 35755273, 38006352)
- Resveratrol inhibits the reaction [the compound results in increased expression of RELA mRNA] (PMID 24812660)
- scutellarin inhibits the reaction [[Streptozocin co-treated with the compound] results in increased expression of RELA protein] (PMID 34610774)
- [Streptozocin co-treated with the compound] results in increased expression of RELA mRNA (PMID 37482253)
- [Streptozocin co-treated with the compound] results in increased expression of RELA protein (PMID 34610774, 37482253)
- trelagliptin inhibits the reaction [the compound results in increased expression of RELA protein] (PMID 33421258)
- [Zinc co-treated with Nickel co-treated with Cobalt] affects the reaction [the compound affects the expression of RELA mRNA] (PMID 23503329)

Compound: Dietary Fats (MeSH D004041)
